Olopatadine Hydrochloride
organism not stated, Comparative Toxicogenomics Database, MeSH D000069605

Interactions in context:
- Olopatadine Hydrochloride binds to and results in decreased activity of HRH1 protein (PMID 16337938, 8951675)

Effects on cell and tissue processes:
- Olopatadine Hydrochloride results in decreased leukocyte degranulation, in Mast Cells (PMID 8951675)
